ACAD8 (Isobutyryl-CoA dehydrogenase, mitochondrial, Q9UKU7), Homo sapiens

Lipid metabolism enzyme curated in SwissLipids (SLP:000001420). Curated reactions: 2.

1. (2S)-methylbutanoyl-CoA + H+ + oxidized [electron-transfer flavoprotein] => reduced [electron-transfer flavoprotein] + (E)-2-methylcrotonoyl-CoA (RHEA:48257)
2. oxidized [electron-transfer flavoprotein] + isobutanoyl-CoA + H+ => reduced [electron-transfer flavoprotein] + methacrylyl-CoA (RHEA:44181)